MNXR137539: mycolic-acid-conglomeration-flux

Reaction: Mycolate compounds (all) = keto-meroacid-3-mycolate
Not balanced or not checked.
Compounds:
- Mycolate compounds (all) (MNXM1934; biggM:rmyc)
- keto-meroacid-3-mycolate (MNXM8814; seedM:cpd16953)

The same reaction in each source database:
- ModelSEED rxn13498 (mycolic-acid-conglomeration-flux; MYCFLUX10): keto-meroacid-3-mycolate = mycolate compounds (all)
